Organism: Saccharomyces cerevisiae S288C
Assembly: Heteropentamer

Components:
1. RFC5 (Replication factor C subunit 5, UniProt P38251), 1 copy
2. RFC3 (Replication factor C subunit 3, UniProt P38629), 1 copy
3. RFC4 (Replication factor C subunit 4, UniProt P40339), 1 copy
4. RFC2 (Replication factor C subunit 2, UniProt P40348), 1 copy
5. ELG1 (Telomere length regulation protein ELG1, UniProt Q12050), 1 copy

EMDB maps: EMD-41252
Evidence: physical interaction evidence used in manual assertion (ECO:0000353); wwpdb:8thb
References: PMID 23499004, PMID 15964801, PMID 26212319, PMID 38427736

Complex: DNA replication factor C complex, ELG1 variant
Complex Portal accession: CPX-422
Also called: Elg1 replication factor C-like complex; Elg1-RLC; Elg1-RFC-like complex

DNA-dependent ATPase clamp-unloader complex that acts to remove PCNA (P15873, CPX-544) remaining on DNA after the completion of DNA replication and repair during the S phase of the cell cycle. The complex binds to DNA-loaded PCNA to induce opening of the PCNA ring, leading to the release of ELG1-RFC bound-PCNA.Role in sister chromatid cohesion, unloading both unmodified and SUMOylated PCNA from DNA following replication. This is a genome-wide process and follows Okazaki fragment ligation.

Gene Ontology: Elg1 RFC-like complex (GO:0031391); nucleus (GO:0005634); chromatin binding (GO:0003682); DNA clamp unloader activity (GO:0061860)